A compound

## Properties
  Formula: C5H8N2O2
  Exact mass: 128.0586
  Mol weight: 128.13

## Reactions
  this compound + NADP+ <=> Thymine + NADPH + H+ (R01415, EC 1.3.1.2)
  this compound + H2O <=> (R)-3-Ureidoisobutyrate (R03055, EC 3.5.2.2)
  this compound + NAD+ <=> Thymine + NADH + H+ (R11026, EC 1.3.1.1)

## Pathways
  Pyrimidine metabolism (map00240)
  Metabolic pathways (map01100)

## Modules
  Pyrimidine degradation, uracil => beta-alanine, thymine => 3-aminoisobutanoate (M00046)

The compound described above: (R)-5,6-Dihydrothymine
KEGG compound C21028
Also called: (5R)-Dihydrothymine

## Cross-references
  CAS: 86387-01-1
  PubChem: 254816253
  ChEBI: 176874
